Iron–Sulfur Cluster Biogenesis as a Critical Target in Cancer
Iron–Sulfur Cluster Biogenesis as a Critical Target in Cancer. Michael S. Petronek, et al. Antioxidants (Basel). 2021 Sep;10(9):1458. PMC8465902, F5

Therapeutic strategies to target the Fe–S biogenesis pathway. Current strategies to target the Fe–S biogenesis pathway to induce cancer cell killing include Fe chelation to prevent intracellular trafficking, iron mimicry in the form of Ga3+ to function as a Fe antagonist and impair the Fe–S biogenesis process, and pro-oxidants (e.g., ionizing radiation) to perturb Fe–S containing proteins.

Possible Homo sapiens genes, matched automatically to the figure's text: MFN2, TF, FES
